Cilostazol Predicted Metabolism Pathway (SMP0174698, PW176376)

Organism: Homo sapiens
Category: Metabolite Pathway / Metabolic

Summary:
Metabolites of Cilostazol are predicted with biotransformer.

Proteins:
Cytochrome P450 3A4 (CYP3A4, P08684)

Compounds and other labels in the diagram:
Cilostazol; Liver

References:
PMID 35536252, PMID 11181494, PMID 3460094, PMID 3267210